Mir383 (MGI:MGI:3619393)
Organism: Mus musculus
Type: Gene Ontology causal activity model

Annotated activities:
- Mir383 acts causally upstream of or within long-term synaptic potentiation [expression pattern: PMID 25858512]
- Mir383 acts causally upstream of or within cellular response to lipopolysaccharide [direct assay: PMID 21247879]
- Mir383 acts causally upstream of or within sensory perception of sound [expression pattern: PMID 23646144]